MNXR164892: phosphatidylserine sn-1 acylhydrolase

Reaction: a 2-acyl-sn-glycero-3-phospho-L-serine (MNXM727592) + a fatty acid (MNXM739618) = a phosphatidylserine (MNXM732658) + H2O (WATER)
Not balanced or not checked.
Compounds:
- a 2-acyl-sn-glycero-3-phospho-L-serine (MNXM727592; chebi:65214), C7H12NO9P*, charge -1, SMILES [*]C(=O)O[C@H](CO)COP(=O)([O-])OC[C@H]([NH3+])C(=O)[O-]
- a fatty acid (MNXM739618; metacycM:Fatty-Acids), CO2*, charge -1, SMILES [*]C(=O)[O-]
- a phosphatidylserine (MNXM732658; metacycM:L-1-PHOSPHATIDYL-SERINE), C8H11NO10P*2, charge -1, SMILES [*]C(=O)OC[C@H](COP(=O)([O-])OC[C@H]([NH3+])C(=O)[O-])OC([*])=O
- H2O (WATER; mnx:WATER), H2O, charge 0, SMILES [H]O[H]
EC numbers: 3.1.1.111 (phosphatidylserine sn-1 acylhydrolase)

The same reaction in each source database:
- MetaCyc RXN-20542: a phosphatidylserine + H2O => a 1-lysophosphatidylserine + a fatty acid + H+
